Causal activity model. Organism: Danio rerio.

1. activity of stra6l [mutant phenotype: PMID 32365517]
   is causally upstream of or within photoreceptor cell maintenance [mutant phenotype: PMID 32365517]

2. activity of stra6l [mutant phenotype: PMID 32365517]
   is causally upstream of or within photoreceptor cell development [mutant phenotype: PMID 32365517]
Other statements:
- molecular_function
- photoreceptor cell development
- photoreceptor cell maintenance
- stra6l

Gene products: stra6l

Model: Retinoid homeostasis and photoreceptor cell maintenance enabled by stra6l (D. rerio)